# Cell division protein DedD (dedD, UniProt P09549)

Organism: Escherichia coli K-12

## Function
Non-essential cell division protein that could be required for efficient cell constriction.

## Reactions it takes part in
membrane-anchored periplasmic protein involved in septation => Cell division protein DedD